mir430c-15 (ZFIN:ZDB-MIRNAG-090929-227)
GO-CAM causal activity model. Organism: Danio rerio.

Annotated activities:
- dre-mir-430c-15 acts causally upstream of or within ventricular system development [genetic interaction: PMID 20448148]